KLRC3 (Homo sapiens): relations recorded in Comparative Toxicogenomics Database
Gene-to-gene relations here were derived automatically, often by joining two papers through a shared chemical. They need not mean that one gene acts on the other.

KLRC3 has its expression controlled by CEBPB [PMID 17395694]; ESR1 [PMID 14699072, 17395694]; ESR2 [PMID 14699072, 19059307]; HSF2 [PMID 17395694]; JUN [PMID 17395694]; TGFB1 [PMID 30165855].
KLRC3 has its state changed by ADIPOQ [PMID 17395694, 19081562]; AKR1C3 [PMID 17395694, 19010312, 20036328]; BMP15 [PMID 17395694, 22366471]; BMP2 [PMID 17395694, 23313114]; CGA [PMID 17395694, 19501113, 20378682, 22451503]; CGB3 [PMID 8263139, 17395694, 18191855, 19368227, 20130263, 22429990 and 2 more]; CGB5 [PMID 8263139, 17395694, 18191855, 19368227, 20130263, 22429990 and 2 more]; CGB8 [PMID 8263139, 17395694, 18191855, 19368227, 20130263, 22429990 and 2 more]; COMT [PMID 15288375, 17395694]; CYP19A1 [PMID 9435150, 16024248, 16030167, 16054388, 16569475, 17395694 and 4 more]; CYP1A1 [PMID 17395694, 31374317]; CYP2C19 [PMID 9714305, 17395694]; ESR1 [PMID 16061840, 17395694]; ESRRA [PMID 17395694, 20351196]; FGF8 [PMID 17395694]; FGF9 [PMID 17395694, 22798350]; FSHB [PMID 8263139, 17028438, 17395694, 18535249, 19081562, 19501113 and 12 more]; GDF9 [PMID 17395694, 22366471]; HSD17B1 [PMID 16054388, 17395694, 18855374]; HSD17B12 [PMID 16166196, 17280614, 17395694, 17641292]; HSD17B2 [PMID 16054388, 17395694]; HSD17B4 [PMID 16054388, 17395694]; HSD17B7 [PMID 16054388, 17395694]; IGF1 [PMID 17395694, 17656051, 19081562, 21239528, 21315524, 22798350 and 2 more]; IGF2 [PMID 17395694, 24055520].
KLRC3 has its state changed by LHB [PMID 8263139, 17395694, 19394185, 23433069]; NAMPT [PMID 17395694, 23315983]; PRL [PMID 2943108, 12650681, 17395694]; SULT1E1 [PMID 17395694]; TGFB1 [PMID 17395694, 18635743]; TNF [PMID 16030167, 17395694].
KLRC3 is affected by 17beta-estradiol [PMID 17395694, 17404688, 30165855]; 3,4-dichloroaniline [PMID 24172598]; 8-Br-cAMP [PMID 22079614]; N(alpha)-methyl-L-tryptophan [PMID 31054353]; S-(1,2-dichlorovinyl)-L-cysteine [PMID 35811015]; aldehyde [PMID 25014914]; bisphenol A [PMID 29275510]; cisplatin [PMID 27392435, 30871063]; diuron [PMID 24172598]; lipopolysaccharide [PMID 35811015]; pentanal [PMID 26079696]; progesterone [PMID 17404688, 21540246]; raloxifene hydrochloride [PMID 17395694, 19059307]; silicon dioxide [PMID 25895662]; tamoxifen [PMID 14699072, 17395694, 19059307]; zinc sulfate [PMID 16330358].
KLRC3 is in a complex with ESR1; NCOA2; NCOA3.